# FAM110C
Organism: Homo sapiens
Identifier: Q1W6H9
Protein name: Protein FAM110C

Regulation collected from pathway and interaction resources:
- FOXP3 (Forkhead box protein P3) regulates transcription of FAM110C [HTRIdb; PMID 20554955]
- PGR (Progesterone receptor) induces transcription of FAM110C [ExTRI, NTNU.Curated; PMID 22460667]
- Binding partners, no direction known: CSNK1E [HINT, IntAct, Lit-BM-17; PMID 32707033, 33961781, 21988832, 23455922]

Intercellular roles and location: intracellular